Reaction: (2R)-2-Hydroxy-4-(methylsulfanyl)butanoate + NADP+ <=> 4-Methylthio-2-oxobutanoic acid + NADPH + H+
KEGG reaction R13446

Equation:
(2R)-2-Hydroxy-4-(methylsulfanyl)butanoate + NADP+ <=> 4-Methylthio-2-oxobutanoic acid + NADPH + H+

Compounds:
  NADPH (C00005, C21H30N7O17P3)
  NADP+ (C00006, C21H29N7O17P3)
  H+ (C00080, H)
  4-Methylthio-2-oxobutanoic acid (C01180, C5H8O3S)
  (2R)-2-Hydroxy-4-(methylsulfanyl)butanoate (C22315, C5H10O3S)

Substrate-product pairs:
  4-Methylthio-2-oxobutanoic acid / (2R)-2-Hydroxy-4-(methylsulfanyl)butanoate (RC00031)

Pathways:
  Sulfur metabolism (map00920)
  Metabolic pathways (map01100)
  Microbial metabolism in diverse environments (map01120)

Enzymes:
  (EC 1.1.1.-)

Comment:
  MTOB reductase

References:
  Wang J et al. Alternative dimethylsulfoniopropionate biosynthesis enzymes in diverse and  abundant microorganisms. Nat Microbiol 9:1979-1992 (2024) PMID:38862603
